Organism: Rhodopseudomonas palustris (strain BisB18)

Sub-pathway: (S)-dihydroorotate from bicarbonate
Step 2 of 3: Aspartate carbamoyltransferase catalytic subunit, gene pyrB (RPC_2247), UniProt Q215Y5, EC 2.1.3.2
  carbamoyl phosphate + L-aspartate = N-carbamoyl-L-aspartate + phosphate + H(+) [RHEA:20013]
  Function: Catalyzes the condensation of carbamoyl phosphate and aspartate to form carbamoyl aspartate and inorganic phosphate, the committed step in the de novo pyrimidine nucleotide biosynthesis pathway.
  Evidence for the pathway: by sequence model

Sub-pathway: UMP from orotate
Step 1 of 2: Orotate phosphoribosyltransferase, gene pyrE (RPC_4858), UniProt Q20WV6, EC 2.4.2.10
  orotidine 5'-phosphate + diphosphate = orotate + 5-phospho-alpha-D-ribose 1-diphosphate [RHEA:10380]
  Cofactors: Mg(2+)
  Function: Catalyzes the transfer of a ribosyl phosphate group from 5-phosphoribose 1-diphosphate to orotate, leading to the formation of orotidine monophosphate (OMP).
  Evidence for the pathway: by sequence model
Step 2 of 2: Orotidine 5'-phosphate decarboxylase, gene pyrF (RPC_0333), UniProt Q21CH8, EC 4.1.1.23
  orotidine 5'-phosphate + H(+) = UMP + CO2 [RHEA:11596]
  Function: Catalyzes the decarboxylation of orotidine 5'-monophosphate (OMP) to uridine 5'-monophosphate (UMP).
  Evidence for the pathway: by sequence model

Pathway: UMP biosynthesis via de novo pathway (pyrimidine metabolism) in Rhodopseudomonas palustris (strain BisB18).
